Pyrimidine metabolism (deoxyribonucleotide de novo biosynthesis) in Levilactobacillus brevis
Subsystem of Ankrah2021 - Genome scale metabolic model of Drosophila gut microbe Lactobacillus brevis (BioModels MODEL2002040005), a genome-scale metabolic model of Levilactobacillus brevis. It holds 7 reactions and 7 genes.

1. Nucleoside-diphosphate kinase (ATP:dCDP) (NDPK7), EC 2.7.4.6
   ADP + dCTP ⇌ ATP + dCDP  (cytoplasm)
   Genes: LbDm2_0015

2. Ribonucleoside-diphosphate reductase (UDP) (RNDR4), EC 1.17.4.1
   Reduced thioredoxin + UDP → dUDP + H2O + Oxidized thioredoxin  (cytoplasm)
   Genes: LbDm2_0491 and LbDm2_0490 and LbDm2_2078

3. Nucleoside-diphosphate kinase (ATP:dUDP) (NDPK6), EC 2.7.4.6
   ATP + dUDP ⇌ ADP + dUTP  (cytoplasm)
   Genes: LbDm2_0015

4. DUTP diphosphatase (DUTPDP), EC 3.6.1.23
   dUTP + H2O → dUMP + H+ + Diphosphate  (cytoplasm)
   Genes: LbDm2_0472

5. Thymidylate synthase (TMDS), EC 2.1.1.45
   dUMP + 5,10-Methylenetetrahydrofolate → 7,8-Dihydrofolate + dTMP  (cytoplasm)
   Genes: LbDm2_0125

6. DTMP kinase (DTMPK), EC 2.7.4.9
   ATP + dTMP ⇌ ADP + dTDP  (cytoplasm)
   Genes: LbDm2_0500 or LbDm2_0500

7. Nucleoside-diphosphate kinase (ATP:dTDP) (NDPK4), EC 2.7.4.6
   ATP + dTDP ⇌ ADP + dTTP  (cytoplasm)
   Genes: LbDm2_0015

Genes: LbDm2_0015, LbDm2_0500, LbDm2_0491, LbDm2_0490, LbDm2_2078, LbDm2_0472, LbDm2_0125